3,5-tetradecadienoyl-CoA (cpd25999) in ModelSEED biochemistry

formula C35H54N7O17P3S, charge -4, mass 973.0; SMILES CCCCCCCC/C=C\C=C\CC(=O)SCCNC(=O)CCNC(=O)[C@H](O)C(C)(C)COP(=O)([O-])OP(=O)([O-])OC[C@H]1O[C@@H](n2cnc3c(N)ncnc32)[C@H](O)[C@@H]1OP(=O)([O-])[O-]; InChIKey QADUDNMSWUFMGZ-ROGIYNEGSA-J

Synonyms: (3E,5Z)-tetradeca-3,5-dienoyl-CoA; (3E,5Z)-tetradeca-3,5-dienoyl-CoA(4-); (3E,5Z)-tetradeca-3,5-dienoyl-coenzyme A(4-); (3E,5Z)-tetradecadienoyl-CoA; (3E,5Z)-tetradecadienoyl-coenzyme A(4-); 3'-phosphonatoadenosine 5'-{3-[(3R)-3-hydroxy-2,2-dimethyl-4-oxo-4-({3-oxo-3-[(2-{[(3E,5Z)-tetradeca-3,5-dienoyl]sulfanyl}ethyl)amino]propyl}amino)butyl] diphosphate}; 3-trans,5-cis-tetradecadienoyl-CoA; 3-trans,5-cis-tetradecadienoyl-CoA(4-)

MetaCyc CPD0-1158; ChEBI 71586

Formed in:
- 2-trans,5-cis-tetradecadienoyl-CoA <=> 3,5-tetradecadienoyl-CoA (rxn26330)
Consumed in:
- H2O + 3,5-tetradecadienoyl-CoA => CoA + H+ + 3,5-tetradecadienoate (rxn26329, EC 3.1.2.-)
- 3,5-tetradecadienoyl-CoA <=> (2E,4E)-tetradeca-2,4-dienoyl-CoA (rxn45969, EC 5.3.3.21)